ModelSEED biochemistry: compounds

virodhamine (cpd46544): formula C22H38NO2, charge 1, mass 348.548; SMILES CCCCC/C=C\C/C=C\C/C=C\C/C=C\CCCC(=O)OCC[NH3+]; InChIKey DLHLOYYQQGSXCC-DOFZRALJSA-O; synonyms 2-aminoethyl (5Z,8Z,11Z,14Z)-icosa-5,8,11,14-tetraenoate; O-arachidonoyl ethanolamine; MetaCyc CPD-22218
dimethyldithioarsinic acid (cpd46546): formula C2H6AsS2, charge -1, mass 170.119; SMILES C[As](C)(=S)[S-]; InChIKey QRLDKGZYUGGRIG-UHFFFAOYSA-M; synonyms DMDTAV; dimethyldithioarsinate; dithio-DMAV; MetaCyc CPD-24326
trimethylarsine oxide (cpd46552): formula C3H9AsO, charge 0, mass 136.025; SMILES C[As](C)(C)=O; InChIKey JWOWJQPAYGEFFK-UHFFFAOYSA-N; synonyms TMAOV; trimethylarsane oxide; MetaCyc CPD-22660; reaction: H2O2 + trimethylarsine => H2O + trimethylarsine oxide (rxn59941)
phenylarsine oxide (tetramer) (cpd46554): formula C25H22As4O3, charge 0, mass 670.133; SMILES c1ccc([As]2C[As](c3ccccc3)O[As](c3ccccc3)O[As](c3ccccc3)O2)cc1; InChIKey CZZRZWNVAIOMHK-UHFFFAOYSA-N; synonyms (PhAsO)4; phenylarsenite; MetaCyc CPD-22653
arsenocholine (cpd46556): formula C5H14AsO, charge 1, mass 165.087; SMILES C[As+](C)(C)CCO; InChIKey ORLOBEXOFQEWFQ-UHFFFAOYSA-N; synonyms (2-hydroxyethyl)(trimethyl)arsanium; MetaCyc CPD-23518
4-aminocyclohexa-2,5-dien-1-one (cpd46557): formula C6H8NO, charge 1, mass 109.127; SMILES [NH3+]C1C=CC(=O)C=C1; InChIKey HPCCCPRLWQADFE-UHFFFAOYSA-O; MetaCyc CPD-24378; reaction: O2 + Donor-H2 + (4-aminophenyl)arsonous acid <=> Arsenite + Acceptor + 4-aminocyclohexa-2,5-dien-1-one (rxn58216)
nitarsone (V) (cpd46558): formula C6H5AsNO5, charge -1, mass 246.031; SMILES O=[N+]([O-])c1ccc([As](=O)([O-])O)cc1; InChIKey FUUFQLXAIUOWML-UHFFFAOYSA-M; synonyms (4-nitrophenyl)arsenate (V); (4-nitrophenyl)arsenic acid (V); MetaCyc CPD-22662; reaction: 3 NADPH + 3 H+ + nitarsone (V) => 2 H2O + 3 NADP + arsanilate (rxn60398)
phenylarsonate (cpd46560): formula C6H6AsO3, charge -1, mass 201.033; SMILES O=[As]([O-])(O)c1ccccc1; InChIKey LVKZSFMYNWRPJX-UHFFFAOYSA-M; synonyms hydrogen phenylarsonate; MetaCyc CPD-22655; reaction: NADPH + O2 + phenylarsonous acid => H2O + NADP + phenylarsonate (rxn57226)
methylroxarsone (V) (cpd46561): formula C7H7AsNO5, charge -1, mass 260.058; SMILES C[As](=O)([O-])c1ccc(O)c([N+](=O)[O-])c1; InChIKey DOEZAEMGAUYTIG-UHFFFAOYSA-M; synonyms (4-hydroxy-3-nitrophenyl)(methyl)arsinate; methyl-ROX; MetaCyc CPD-24367; reaction: O2 + 2 methylroxarsone (III) <=> 2 methylroxarsone (V) (rxn57138)
phenylarsonous acid (cpd46563): formula C6H7AsO2, charge 0, mass 186.042; SMILES O[As](O)c1ccccc1; InChIKey CWAJOULDYUXQAN-UHFFFAOYSA-N; MetaCyc CPD1G01-9; reaction: NADPH + O2 + phenylarsonous acid => H2O + NADP + phenylarsonate (rxn57226)
2-(dihydroxyarsanyl)acetate (cpd46564): formula C2H4AsO4, charge -1, mass 166.973; SMILES O=C([O-])C[As](O)O; InChIKey LSOPUTSWPYOCBA-UHFFFAOYSA-M; MetaCyc CPD-24380; reaction: O2 + Donor-H2 + 2-(dihydroxyarsanyl)acetate <=> Glycolate + Arsenite + Acceptor (rxn59023)
(3-acetamido-4-hydroxyphenyl)(methyl)arsinate (cpd46566): formula C9H11AsNO4, charge -1, mass 272.112; SMILES CC(=O)Nc1cc([As](C)(=O)[O-])ccc1O; InChIKey BQTPTIKYRVCNSF-UHFFFAOYSA-M; synonyms methyl-3-acetamido-4-hydroxyphenylarsonic acid; MetaCyc CPD-24373; reaction: Acetyl-CoA + (3-amino-4-hydroxyphenyl)(methyl)arsinate <=> CoA + (3-acetamido-4-hydroxyphenyl)(methyl)arsinate (rxn60706)
4-deoxy-4-[(S)-3-hydroxybutanoylamino]-D-quinovose (cpd46569): formula C10H19NO6, charge 0, mass 249.263; SMILES C[C@H](O)CC(=O)N[C@H]1[C@H](O)[C@@H](O)C(O)O[C@@H]1C; InChIKey YEXVCUKUHWWKDH-MVWXXVHSSA-N; synonyms 4,6-dideoxy-4-[(S)-3-hydroxybutanoylamino]-D-glucose; D-Quip4N(S3HOBut); D-Quip4NBuS3OH; D-Quip4NSHB; MetaCyc CPD-24436
3-dehydro-1-O-methyl-beta-D-glucose (cpd46570): formula C7H12O6, charge 0, mass 192.168; SMILES CO[C@@H]1O[C@H](CO)[C@@H](O)C(=O)[C@H]1O; InChIKey XXYFBPWHGAWSET-PFFCINGUSA-N; synonyms methyl beta-3-keto-D-glucoside; MetaCyc CPD0-2655
3-O-D-mannopyranose (cpd46571): formula C7H14O6, charge 0, mass 194.184; SMILES CO[C@H]1[C@H](O)[C@@H](CO)OC(O)[C@H]1O; InChIKey SCBBSJMAPKXHAH-BWSJPXOBSA-N; MetaCyc CPD-22681
3-dehydro-1-O-methyl-alpha-D-glucose (cpd46572): formula C7H12O6, charge 0, mass 192.168; SMILES CO[C@H]1O[C@H](CO)[C@@H](O)C(=O)[C@H]1O; InChIKey XXYFBPWHGAWSET-VLVWYGMNSA-N; synonyms methyl alpha-3-keto-D-glucoside; MetaCyc CPD0-2657
4-deoxy-L-fucose (cpd46573): formula C6H12O4, charge 0, mass 148.158; SMILES C[C@H]1C[C@@H](O)[C@H](O)C(O)O1; InChIKey BJBURJZEESAQPG-AMVSKUEXSA-N; MetaCyc CPD-24868
6-deoxy-D-gulose (cpd46574): formula C6H12O5, charge 0, mass 164.158; SMILES C[C@H]1OC(O)[C@H](O)[C@H](O)[C@H]1O; InChIKey SHZGCJCMOBCMKK-CBPJZXOFSA-N; synonyms antiariose; MetaCyc CPD-23290
10-hydroxycitronellol (cpd46575): formula C10H22O2, charge 0, mass 174.283; SMILES CC(CCO)CCCC(C)(C)O; InChIKey FPCCDPXRNNVUOM-UHFFFAOYSA-N; MetaCyc CPD-21986
ethyl 2-hydroxy-4-phenylbutanoate (cpd46576): formula C12H16O3, charge 0, mass 208.257; SMILES CCOC(=O)C(O)CCc1ccccc1; InChIKey ZJYKSSGYDPNKQS-UHFFFAOYSA-N; synonyms ethyl 2-hydroxy-4-phenylbutyrate; MetaCyc CPD-23544
fenipentol (cpd46577): formula C11H16O, charge 0, mass 164.247; SMILES CCCCC(O)c1ccccc1; InChIKey OVGORFFCBUIFIA-UHFFFAOYSA-N; synonyms 1-phenyl-1-pentanol; 1-phenylpentan-1-ol; 1-phenylpentanol; alpha-butylbenzyl alcohol; MetaCyc CPD-23538
1-phenyl-1-hexanol (cpd46578): formula C12H18O, charge 0, mass 178.274; SMILES CCCCCC(O)c1ccccc1; InChIKey SVCRDVHXRDRHCP-UHFFFAOYSA-N; synonyms phenyl hexanol; MetaCyc CPD-23540
2-hydroxy-2-methoxy-1-phenylethanone (cpd46579): formula C9H10O3, charge 0, mass 166.176; SMILES COC(=O)C(O)c1ccccc1; InChIKey ITATYELQCJRCCK-UHFFFAOYSA-N; synonyms alpha-hydroxy-alpha-methoxyacetophenone; methoxy-2-hydroxyacetophenone; MetaCyc CPD-23542
3-aminopropane-1-thiol (cpd46580): formula C3H10NS, charge 1, mass 92.179; SMILES [NH3+]CCCS; InChIKey IYGAMTQMILRCCI-UHFFFAOYSA-O; synonyms 3-amino-1-propanethiol; 3-aminopropanethiol; 3-mercaptopropylamine; homocysteamine; MetaCyc CPD-23403
brassinazole (cpd46581): formula C18H18ClN3O, charge 0, mass 327.813; SMILES CC(O)(c1ccccc1)C(Cc1ccc(Cl)cc1)n1cncn1; InChIKey YULDTPKHZNKFEY-UHFFFAOYSA-N; synonyms 4-(4-chlorophenyl)-2-phenyl-3-(1H-1,2,4-triazol-1-yl)butan-2-ol; Brz; MetaCyc CPD-25274
4-hydroxy-2-pentenal-5-phosphate (cpd46583): formula C5H7O6P, charge -2, mass 194.08; SMILES O=C/C=C/C(O)COP(=O)([O-])[O-]; InChIKey XGGCBXHNTNZKEL-OWOJBTEDSA-L; MetaCyc CPD-22978; reaction: a 5'-deoxyribose-5-phosphate-[DNA] <=> H+ + 5-Phospho-terminated-DNAs + 4-hydroxy-2-pentenal-5-phosphate (rxn58708)
2-bromobenzaldehyde (cpd46584): formula C7H5BrO, charge 0, mass 185.02; SMILES O=Cc1ccccc1Br; InChIKey NDOPHXWIAZIXPR-UHFFFAOYSA-N; synonyms 2-formylbromobenzene; o-Bromobenzaldehyde; MetaCyc CPD-23642
4-(4-hydroxy-3-methoxyphenyl)-2-methoxyphenol (cpd46586): formula C14H14O4, charge 0, mass 246.262; SMILES COc1cc(-c2ccc(O)c(OC)c2)ccc1O; InChIKey JJTJFVSZYDSLOT-UHFFFAOYSA-N; MetaCyc CPD-22857; reaction: O2 + 4 Guaiacol => 2 H2O + 2 4-(4-hydroxy-3-methoxyphenyl)-2-methoxyphenol (rxn57159)
hexadecanenitrile (cpd46587): formula C16H31N, charge 0, mass 237.428; SMILES CCCCCCCCCCCCCCCC#N; InChIKey WGXGAUQEMYSVJM-UHFFFAOYSA-N; synonyms 1-cyanopentadecane; palmitonitrile; MetaCyc CPD-25523
isopentenyl alcohol (cpd46588): formula C5H10O, charge 0, mass 86.133; SMILES C=C(C)CCO; InChIKey CPJRRXSHAYUTGL-UHFFFAOYSA-N; synonyms 2-methyl-1-buten-4-ol; 2-methyl-4-hydroxy-1-butene; 2-methyl-4-hydroxybut-1-ene; 3-Isopentenyl alcohol; 3-methyl-3-buten-1-ol; 3-methyl-3-butenol; 3-methylbut-3-en-1-ol; Delta(3)-isopentenyl alcohol; MetaCyc CPD-25941; reaction: ATP + isopentenyl alcohol <=> ADP + H+ + Isopentenyl phosphate (rxn59828)
cis-3-hexenol glucoside (cpd46590): formula C12H22O6, charge 0, mass 262.302; SMILES CC/C=C\CCO[C@@H]1O[C@H](CO)[C@@H](O)[C@H](O)[C@H]1O; InChIKey OZIPFYKAIOOVEJ-ODWUMMNUSA-N; MetaCyc CPD-23491
mussaenosidate (cpd46594): formula C16H23O10, charge -1, mass 375.352; SMILES C[C@@]1(O)CC[C@H]2C(C(=O)[O-])=CO[C@@H](O[C@@H]3O[C@H](CO)[C@@H](O)[C@H](O)[C@H]3O)[C@H]21; InChIKey VLCHQFXSBHIBRV-FOMNDROISA-M; synonyms mussaenosidic acid; MetaCyc CPD-22367
oxolane (cpd46595): formula C4H8O, charge 0, mass 72.107; SMILES C1CCOC1; InChIKey WYURNTSHIVDZCO-UHFFFAOYSA-N; synonyms 1,4-epoxybutane; butane alpha,delta-oxide; butylene oxide; furanidine; tetrahydrofuran; tetramethylene oxide; MetaCyc CPD-24834
tetraethylene glycol (cpd46596): formula C8H18O5, charge 0, mass 194.227; SMILES OCCOCCOCCOCCO; InChIKey UWHCKJMYHZGTIT-UHFFFAOYSA-N; synonyms 2,2'-[Oxybis(2,1-ethanediyloxy)]diethanol; 2,2'-[oxybis(ethane-2,1-diyloxy)]diethanol; 3,6,9-trioxaundecan-1,11-diol; 3,6,9-trioxaundecane-1,11-diol; PEG-4; MetaCyc CPD-23030
4-nitrophenyl decanoate (cpd46597): formula C16H23NO4, charge 0, mass 293.362; SMILES CCCCCCCCCC(=O)Oc1ccc([N+](=O)[O-])cc1; InChIKey RRNKCSIEGPOIKI-UHFFFAOYSA-N; synonyms p-nitrophenyl decanoate; MetaCyc CPD-23311
4-nitrophenyl-beta-N-acetyl-D-glucopyranoside (cpd46598): formula C14H18N2O8, charge 0, mass 342.305; SMILES CC(=O)N[C@H]1[C@H](Oc2ccc([N+](=O)[O-])cc2)O[C@H](CO)[C@@H](O)[C@@H]1O; InChIKey OMRLTNCLYHKQCK-DHGKCCLASA-N; synonyms p-nitrophenyl beta-GlcNAc; p-nitrophenyl-beta-N-acetyl-D-glucopyranoside; pNPbetaGlcNAc; MetaCyc CPD-24095
(S)-rosmarinate (cpd46600): formula C18H15O8, charge -1, mass 359.312; SMILES O=C(/C=C/c1ccc(O)c(O)c1)O[C@@H](Cc1ccc(O)c(O)c1)C(=O)[O-]; InChIKey DOUMFZQKYFQNTF-GIZXNFQBSA-M; synonyms (2S)-3-(3,4-dihydroxyphenyl)-2-[(2E)-3-(3,4-dihydroxyphenyl)prop-2-enoyloxy]propanoic acid; MetaCyc CPD-25192
4-nitrocatecholsulfate (cpd46601): formula C6H4NO7S, charge -1, mass 234.16; SMILES O=[N+]([O-])c1ccc(O)c(OS(=O)(=O)[O-])c1; InChIKey XMCCOOONGGUOLA-UHFFFAOYSA-M; MetaCyc CPD-21754; reaction: H2O + 4-nitrocatecholsulfate => Sulfate + H+ + 4-Nitrocatechol (rxn59494)
peroxysulfate (cpd46602): formula HO5S, charge -1, mass 113.065; SMILES O=S(=O)([O-])OO; InChIKey FHHJDRFHHWUPDG-UHFFFAOYSA-M; synonyms Caro's acid; peroxomonosulphuric acid; peroxymonosulfuric acid; peroxysulfuric acid; sulfuroperoxoic acid; MetaCyc CPD-22311
2-O-acetyl-L-fucosyl-(1->3)-beta-D-glucopyranosyl-diphosphoundecaprenol (cpd46603): formula C69H112O17P2, charge -2, mass 1275.581; SMILES C/C=C(/C)CC/C=C(/C)CC/C=C(/C)CC/C=C(/C)CC/C=C(/C)CC/C=C(/C)CC/C=C(/C)CC/C=C(/C)CC/C=C(\C)CC/C=C(\C)CC/C=C(\C)COP(=O)([O-])OP(=O)([O-])O[C@H]1O[C@H](CO)[C@@H](O)[C@H](O[C@@H]2O[C@@H](C)[C@@H](O)[C@@H](O)[C@@H]2OC(C)=O)[C@H]1O; InChIKey XPRNJLLLULBNCK-UQDQIWAQSA-L; MetaCyc CPD0-2662
3-O-acetyl-L-fucosyl-(1->3)-beta-D-glucopyranosyl-diphosphoundecaprenol (cpd46605): formula C69H112O17P2, charge -2, mass 1275.581; SMILES C/C=C(/C)CC/C=C(/C)CC/C=C(/C)CC/C=C(/C)CC/C=C(/C)CC/C=C(/C)CC/C=C(/C)CC/C=C(/C)CC/C=C(\C)CC/C=C(\C)CC/C=C(\C)COP(=O)([O-])OP(=O)([O-])O[C@H]1O[C@H](CO)[C@@H](O)[C@H](O[C@@H]2O[C@@H](C)[C@@H](O)[C@@H](OC(C)=O)[C@@H]2O)[C@H]1O; InChIKey QUOASJDXTWXKED-RSCCSUTESA-L; MetaCyc CPD0-2663
4-nitrophenyl octanoate (cpd46606): formula C14H19NO4, charge 0, mass 265.308; SMILES CCCCCCCC(=O)Oc1ccc([N+](=O)[O-])cc1; InChIKey GGIDEJQGAZSTES-UHFFFAOYSA-N; synonyms 4-nitrophenyl caprylate; p-nitrophenyl caprylate; p-nitrophenyl octanoate; MetaCyc CPD-23310
ceramide E(C30:0)OH(C18:1) (cpd46607): formula C66H125NO6, charge 0, mass 1028.717; SMILES CCCCC/C=C\C/C=C\CCCCCCCC(=O)OCCCCCCCCCCCCCCCCCCCCCCCCCCCCCC(=O)N[C@@H](CO)[C@H](O)/C=C/[C@H](O)CCCCCCCCCCCC; InChIKey ZGBFGAHZKZQSLG-UMCOJZBLSA-N; MetaCyc CPD-22001; reaction: Triglyceride + N-(30-hydroxytriacontanoyl)-(6R)-6-hydroxysphingosine <=> Diacylglycerides + ceramide E(C30:0)OH(C18:1) (rxn57102)
ceramide E(C30:0)OP(C18:0) (cpd46608): formula C66H127NO6, charge 0, mass 1030.732; SMILES CCCCC/C=C\C/C=C\CCCCCCCC(=O)OCCCCCCCCCCCCCCCCCCCCCCCCCCCCCC(=O)N[C@@H](CO)[C@H](O)[C@H](O)CCCCCCCCCCCCCC; InChIKey GCDXVKZXCQGDHC-BLCQCPAESA-N; MetaCyc CPD-22002; reaction: Triglyceride + N-(30-hydroxytriacontanoyl)-phytosphingosine <=> Diacylglycerides + ceramide E(C30:0)OP(C18:0) (rxn59900)